MNXR201568: reaction in the MetaNetX namespace

Reaction: 2 Na(+) [side 1] + epitestosterone 17-sulfate [side 1] = 2 Na(+) [side 2] + epitestosterone 17-sulfate [side 2]
Mass and charge balanced. Transport between compartments.
Compounds:
- Na(+) (MNXM27; chebi:29101), Na, charge 1, SMILES [Na+]
- epitestosterone 17-sulfate (MNXM727482; chebi:190485), C19H27O5S, charge -1, SMILES C[C@]12CC[C@H]3[C@@H](CCC4=CC(=O)CC[C@@]43C)[C@@H]1CC[C@H]2OS(=O)(=O)[O-]

The same reaction in each source database:
- Rhea 71371: epitestosterone 17-sulfate(out) + 2 Na(+)(out) = epitestosterone 17-sulfate(in) + 2 Na(+)(in)
